MNXR204078: reaction in the MetaNetX namespace

Reaction: diphosphate (MNXM11) + Myristoyl-ACP (n-C14:0ACP) (MNXM1564030) + AMP (MNXM728294) = acyl carrier protein (MNXM1563620) + tetradecanoate (MNXM314) + ATP (MNXM3)
Not balanced or not checked.
Compounds:
- diphosphate (MNXM11; chebi:33019), HO7P2, charge -3, SMILES [H]OP(=O)([O-])OP(=O)([O-])[O-]
- Myristoyl-ACP (n-C14:0ACP) (MNXM1564030; vmhM:myrsACP), C14H27OS*, charge 0, SMILES [*]SC(=O)CCCCCCCCCCCCC
- AMP (MNXM728294; chebi:456215), C10H12N5O7P, charge -2, SMILES NC1=NC=NC2=C1N=CN2[C@@H]1O[C@H](COP(=O)([O-])[O-])[C@@H](O)[C@H]1O
- acyl carrier protein (MNXM1563620; vmhM:ACP), H4S*, charge 0, SMILES [H]S[*]([H])([H])[H]
- tetradecanoate (MNXM314; chebi:30807), C14H27O2, charge -1, SMILES CCCCCCCCCCCCCC(=O)[O-]
- ATP (MNXM3; chebi:30616), C10H12N5O13P3, charge -4, SMILES NC1=NC=NC2=C1N=CN2[C@@H]1O[C@H](COP(=O)([O-])OP(=O)([O-])OP(=O)([O-])[O-])[C@@H](O)[C@H]1O

The same reaction in each source database:
- VMH AACPS1: ATP + acyl carrier protein + tetradecanoate (n-C14:0) => Diphosphate + Myristoyl-ACP (n-C14:0ACP) + AMP
